microRNA: mmu-miR-1892
Species: Mus musculus
Database: miRTarBase
Content: experimentally tested microRNA to target interactions; genes are those of the organism named

Weak evidence from HITS-CLIP, PMID 21258322 (4):
Prpf31 Ncan Gpr180 Ddx27

Weak evidence from HITS-CLIP, PMID 23142080 (12):
Arb2a, Cpox, D16Ertd472e, Epb41l5, Glul, Itga9, Kdsr, Ndor1, Pm20d2, Skic2, Slc7a12, Zic4

Weak evidence from HITS-CLIP, PMID 25083871 (4):
- Obox3 (oocyte specific homeobox 3)
- Nsg2 (neuron specific gene family member 2)
- Epas1 (endothelial PAS domain protein 1)
- Abca5 (ATP-binding cassette, sub-family A member 5)
